CAN1 (SGD:S000000789)
Organism: Saccharomyces cerevisiae S288C
Type: Gene Ontology causal activity model

Annotated activities:
- CAN1 has L-arginine transmembrane transporter activity [mutant phenotype: PMID 10753927]
- CAN1 has basic amino acid transmembrane transporter activity [direct assay: PMID 10654085]
- CAN1 acts in transmembrane transport [direct assay: PMID 10654085]
- CAN1 acts in L-arginine transmembrane transport [genetic interaction: PMID 23047103]
- CAN1 acts in basic amino acid transport [direct assay: PMID 10654085]
Other statements:
- CAN1 (located in eisosome) [direct assay: PMID 15536122]
- CAN1 (located in endoplasmic reticulum) [high throughput direct assay: PMID 26928762]
- CAN1 (located in mitochondrion) [high throughput direct assay: PMID 16823961]
- CAN1 (located in plasma membrane) [direct assay: PMID 15536122]